# propanoic acid
Type: metabolite

Targets:
FFA2 receptor [FFAR2] (agonist, full agonist; pEC50 3.0-4.9; human; PMID 12496283, 12684041, 12711604, 21220428)
FFA3 receptor [FFAR3] (agonist, full agonist; pEC50 3.9-5.7; human; PMID 12496283, 12711604, 14722361, 21220428)